Organism: Homo sapiens
Type: transporter
Location: Multi-pass membrane protein; Multi-pass membrane protein; Basolateral cell membrane; Apical cell membrane; Cell projection; stereocilium
General function: Involved in anion transport
Specific function: Electroneutral sodium- and bicarbonate-dependent cotransporter with a Na(+):HCO3(-) 1:1 stoichiometry. Regulates intracellular pH and may play a role in bicarbonate salvage in secretory epithelia. May also have an associated sodium channel activity.
Domains: Band_3_cyto; (PF07565), HCO3_cotransp (PF00955)

Associated metabolites
Hydrogen carbonate; Cyclic AMP; Sodium

Gene Ontology
Biological process: retinal cell programmed cell death; retina vasculature morphogenesis in camera-type eye; cochlear nucleus development; auditory receptor cell development
Cellular component: integral to membrane; plasma membrane; apical plasma membrane; basolateral plasma membrane; stereocilium
Component: integral to membrane; intrinsic to membrane; membrane part; membrane; cell part
Function: substrate-specific transmembrane transporter activity; transmembrane transporter activity; ion transmembrane transporter activity; inorganic anion exchanger activity; anion transmembrane transporter activity; anion:anion antiporter activity; transporter activity
Molecular function: sodium:bicarbonate symporter activity; inorganic anion exchanger activity
Process: anion transport; ion transport; establishment of localization; transport

References
PMID 19349973, PMID 18669648, PMID 19690332, PMID 17974005, PMID 18220336, PMID 16641997, PMID 15144186, PMID 12444018, PMID 12403779, PMID 14736710, PMID 9610397, PMID 10347222, PMID 16301216

Protein: Sodium bicarbonate cotransporter 3 (gene SLC4A7, UniProt Q9Y6M7, HMDBP03231, locus 3p22); also called Bicarbonate transporter, Sodium bicarbonate cotransporter 2, Sodium bicarbonate cotransporter 2b, Solute carrier family 4 member 7